Peptidoglycan biosynthesis in Buchnera aphidicola subsp. Baizongia pistaciae (strain Bp)

Class: Cell wall biogenesis

Member: D-alanine--D-alanine ligase, gene ddl (bbp_196), UniProt P59435, EC 6.3.2.4
  2 D-alanine + ATP = D-alanyl-D-alanine + ADP + phosphate + H(+) [RHEA:11224]
  Cofactors: Mg(2+), Mn(2+)
  Location: Cytoplasm
  Evidence for the pathway: by sequence model
Member: Peptidoglycan D,D-transpeptidase FtsI, gene ftsI (bbp_204), UniProt Q89AQ0, EC 3.4.16.4
  Preferential cleavage: (Ac)2-L-Lys-D-Ala-|-D-Ala. Also transpeptidation of peptidyl-alanyl moieties that are N-acyl substituents of D-alanine.
  Location: Cell inner membrane; Single-pass membrane protein
  Evidence for the pathway: by sequence model
Member: Probable peptidoglycan glycosyltransferase FtsW, gene ftsW (bbp_199), UniProt Q89AQ3, EC 2.4.99.28
  [GlcNAc-(1->4)-Mur2Ac(oyl-L-Ala-gamma-D-Glu-L-Lys-D-Ala-D-Ala)](n)-di-trans,octa-cis-undecaprenyl diphosphate + beta-D-GlcNAc-(1->4)-Mur2Ac(oyl-L-Ala-gamma-D-Glu-L-Lys-D-Ala-D-Ala)-di-trans,octa-cis-undecaprenyl diphosphate = [GlcNAc-(1->4)-Mur2Ac(oyl-L-Ala-gamma-D-Glu-L-Lys-D-Ala-D-Ala)](n+1)-di-trans,octa-cis-undecaprenyl diphosphate + di-trans,octa-cis-undecaprenyl diphosphate + H(+) [RHEA:23708]
  Location: Cell membrane; Multi-pass membrane protein
  Evidence for the pathway: by sequence model
Member: Phospho-N-acetylmuramoyl-pentapeptide-transferase, gene mraY (bbp_201), UniProt P59436, EC 2.7.8.13
  UDP-N-acetyl-alpha-D-muramoyl-L-alanyl-gamma-D-glutamyl-meso-2,6-diaminopimeloyl-D-alanyl-D-alanine + di-trans,octa-cis-undecaprenyl phosphate = di-trans,octa-cis-undecaprenyl diphospho-N-acetyl-alpha-D-muramoyl-L-alanyl-D-glutamyl-meso-2,6-diaminopimeloyl-D-alanyl-D-alanine + UMP [RHEA:28386]
  Cofactors: Mg(2+)
  Location: Cell membrane; Multi-pass membrane protein
  Function: Catalyzes the initial step of the lipid cycle reactions in the biosynthesis of the cell wall peptidoglycan: transfers peptidoglycan precursor phospho-MurNAc-pentapeptide from UDP-MurNAc-pentapeptide onto the lipid carrier undecaprenyl phosphate, yielding undecaprenyl-pyrophosphoryl-MurNAc-pentapeptide, known as lipid I.
  Evidence for the pathway: by sequence model
Member: Penicillin-binding protein 1B, gene mrcB (bbp_186), UniProt Q89AR2, EC 2.4.99.28, 3.4.16.4
  [GlcNAc-(1->4)-Mur2Ac(oyl-L-Ala-gamma-D-Glu-L-Lys-D-Ala-D-Ala)](n)-di-trans,octa-cis-undecaprenyl diphosphate + beta-D-GlcNAc-(1->4)-Mur2Ac(oyl-L-Ala-gamma-D-Glu-L-Lys-D-Ala-D-Ala)-di-trans,octa-cis-undecaprenyl diphosphate = [GlcNAc-(1->4)-Mur2Ac(oyl-L-Ala-gamma-D-Glu-L-Lys-D-Ala-D-Ala)](n+1)-di-trans,octa-cis-undecaprenyl diphosphate + di-trans,octa-cis-undecaprenyl diphosphate + H(+) [RHEA:23708]
  Preferential cleavage: (Ac)2-L-Lys-D-Ala-|-D-Ala. Also transpeptidation of peptidyl-alanyl moieties that are N-acyl substituents of D-alanine.
  Location: Cell membrane; Single-pass type II membrane protein
  Function: Cell wall formation. Synthesis of cross-linked peptidoglycan from the lipid intermediates. The enzyme has a penicillin-insensitive transglycosylase N-terminal domain (formation of linear glycan strands) and a penicillin-sensitive transpeptidase C-terminal domain (cross-linking of the peptide subunits) (By similarity).
Member: UDP-N-acetylglucosamine 1-carboxyvinyltransferase, gene murA (bbp_349), UniProt Q89AE9, EC 2.5.1.7
  phosphoenolpyruvate + UDP-N-acetyl-alpha-D-glucosamine = UDP-N-acetyl-3-O-(1-carboxyvinyl)-alpha-D-glucosamine + phosphate [RHEA:18681]
  Location: Cytoplasm
  Evidence for the pathway: by sequence model
Member: UDP-N-acetylenolpyruvoylglucosamine reductase, gene murB (bbp_046), UniProt P59450, EC 1.3.1.98
  UDP-N-acetyl-alpha-D-muramate + NADP(+) = UDP-N-acetyl-3-O-(1-carboxyvinyl)-alpha-D-glucosamine + NADPH + H(+) [RHEA:12248]
  Cofactors: FAD
  Location: Cytoplasm
  Function: Cell wall formation.
  Evidence for the pathway: by sequence model
Member: UDP-N-acetylmuramate--L-alanine ligase, gene murC (bbp_197), UniProt P59418, EC 6.3.2.8
  UDP-N-acetyl-alpha-D-muramate + L-alanine + ATP = UDP-N-acetyl-alpha-D-muramoyl-L-alanine + ADP + phosphate + H(+) [RHEA:23372]
  Location: Cytoplasm
  Function: Cell wall formation.
  Evidence for the pathway: by sequence model
Member: UDP-N-acetylmuramoylalanine--D-glutamate ligase, gene murD (bbp_200), UniProt Q89AQ2, EC 6.3.2.9
  UDP-N-acetyl-alpha-D-muramoyl-L-alanine + D-glutamate + ATP = UDP-N-acetyl-alpha-D-muramoyl-L-alanyl-D-glutamate + ADP + phosphate + H(+) [RHEA:16429]
  Location: Cytoplasm
  Evidence for the pathway: by sequence model
Member: UDP-N-acetylmuramoyl-L-alanyl-D-glutamate--2,6-diaminopimelate ligase, gene murE (bbp_203), UniProt P59419, EC 6.3.2.13
  UDP-N-acetyl-alpha-D-muramoyl-L-alanyl-D-glutamate + meso-2,6-diaminopimelate + ATP = UDP-N-acetyl-alpha-D-muramoyl-L-alanyl-gamma-D-glutamyl-meso-2,6-diaminopimelate + ADP + phosphate + H(+) [RHEA:23676]
  Cofactors: Mg(2+)
  Location: Cytoplasm
  Evidence for the pathway: by sequence model
Member: UDP-N-acetylmuramoyl-tripeptide--D-alanyl-D-alanine ligase, gene murF (bbp_202), UniProt Q89AQ1, EC 6.3.2.10
  D-alanyl-D-alanine + UDP-N-acetyl-alpha-D-muramoyl-L-alanyl-gamma-D-glutamyl-meso-2,6-diaminopimelate + ATP = UDP-N-acetyl-alpha-D-muramoyl-L-alanyl-gamma-D-glutamyl-meso-2,6-diaminopimeloyl-D-alanyl-D-alanine + ADP + phosphate + H(+) [RHEA:28374]
  Location: Cytoplasm
  Evidence for the pathway: by sequence model
Member: UDP-N-acetylglucosamine--N-acetylmuramyl-(pentapeptide) pyrophosphoryl-undecaprenol N-acetylglucosamine transferase, gene murG (bbp_198), UniProt P59424, EC 2.4.1.227
  di-trans,octa-cis-undecaprenyl diphospho-N-acetyl-alpha-D-muramoyl-L-alanyl-D-glutamyl-meso-2,6-diaminopimeloyl-D-alanyl-D-alanine + UDP-N-acetyl-alpha-D-glucosamine = di-trans,octa-cis-undecaprenyl diphospho-[N-acetyl-alpha-D-glucosaminyl-(1->4)]-N-acetyl-alpha-D-muramoyl-L-alanyl-D-glutamyl-meso-2,6-diaminopimeloyl-D-alanyl-D-alanine + UDP + H(+) [RHEA:31227]
  Location: Cell membrane; Peripheral membrane protein; Cytoplasmic side
  Evidence for the pathway: by sequence model
Member: Glutamate racemase, gene murI (bbp_502), UniProt P59574, EC 5.1.1.3
  L-glutamate = D-glutamate [RHEA:12813]
  Evidence for the pathway: by sequence model
Member: Probable lipid II flippase MurJ, gene murJ (bbp_309), UniProt Q89AI1
  Location: Cell inner membrane; Multi-pass membrane protein
  Function: Involved in peptidoglycan biosynthesis. Transports lipid-linked peptidoglycan precursors from the inner to the outer leaflet of the cytoplasmic membrane.
  Evidence for the pathway: by sequence model
